Pathway figure: Metabolic Regulation of Sugar Assimilation for Lipid Production in Aspergillus oryzae BCC7051 through Comparative Transcriptome Perspective
Paper: Metabolic Regulation of Sugar Assimilation for Lipid Production in Aspergillus oryzae BCC7051 through Comparative Transcriptome Perspective. Tayvich Vorapreeda, et al. Biology (Basel). 2021 Sep;10(9):885. PMC8467706, F4

Caption: Expression of the genes involved in the carbohydrate metabolic pathway of A. oryzae BCC7051. The expression levels of individual genes were transformed to logarithmic space by using using log2(FPKM + 1). The C5_t1 (orange bar) and C5_t2 (light orange bar) represent the xylose-grown cultures at active growth and lipid-accumulating phases, respectively. The C6_t1 (green bar) and C6_t2 (light green bar) indicate the glucose-grown cultures at active growth and lipid-accumulating phases, respectively. Red and black asterisks indicate significant DEGs of the cultures using xylose and glucose, respectively.
